EC 3.5.1.134: (indol-3-yl)acetyl-L-aspartate hydrolase

Other names: indole-3-acetyl-L-aspartate hydrolase
Class: Hydrolases (EC 3.-.-.-) > Acting on carbon-nitrogen bonds, other than peptide bonds (EC 3.5.-.-) > In linear amides (EC 3.5.1.-)
Reaction catalysed:
- (indol-3-yl)acetyl-L-aspartate + H2O = (indol-3-yl)acetate + L-aspartate
Rhea reactions: (indol-3-yl)acetyl-L-aspartate + H2O = (indol-3-yl)acetate + L-aspartate (RHEA:60428)
Comments:
- The enzyme, isolated from the bacterium Pantoea agglomerans, is specific for its substrate and does not act efficiently on other indole-3-acetate conjugates.

Swiss-Prot proteins (1 in 1 organisms):
- Enterobacter agglomerans (Erwinia herbicola) (Pantoea agglomerans): iaaspH (O50173)
